Class: catalytic receptor

Ligands:
compound 7 [PMID: 31381331] (inhibitor, inhibition, selective; pKi 10.0; human; PMID 31381331)

Target: integrin, beta 6 subunit
Family: Integrins
Genes: human ITGB6; mouse Itgb6; rat Itgb6